A human disease entry

## Genes
- CACNA2D2 (calcium voltage-gated channel auxiliary subunit alpha2delta 2)

Name of this disease: Cerebellar atrophy with seizures and variable developmental delay
KEGG disease H02645
Category: Congenital malformation

Cerebellar atrophy with seizures and variable developmental delay (CASVDD) is an early-onset epileptic encephalopathy. This disease is caused by mutations in CACNA2D2 that encodes an auxiliary subunit of the voltage-dependent calcium channel.

## Classification
- Human diseases in ICD-11 classification > 20 Developmental anomalies > Multiple developmental anomalies or syndromes > LD20  Syndromes with central nervous system anomalies as a major feature

## Cross-references
- ICD-11: LD20.Y
- OMIM: 618501

## References
- Pippucci T et al. A novel null homozygous mutation confirms CACNA2D2 as a gene mutated in epileptic encephalopathy. PLoS One 8:e82154 (2013) doi:10.1371/journal.pone.0082154
- Butler KM et al. Epileptic Encephalopathy and Cerebellar Atrophy Resulting from Compound Heterozygous CACNA2D2 Variants. Case Rep Genet 2018:6308283 (2018) doi:10.1155/2018/6308283
